(Neu5Gc)2
KEGG glycan G08728

## Properties
  Mass: 632.5
  Composition: (Neu5Gc)2

## Cross-references
  CCSD
  GlyTouCan: G85745GO
  JCGGDB: JCGG-STR014207
